Pathway figure: Rapid Nontranscriptional Effects of Calcifediol and Calcitriol
Paper: Rapid Nontranscriptional Effects of Calcifediol and Calcitriol. Simone Donati, et al. Nutrients. 2022 Mar;14(6):1291. PMC8951353, F1

Caption: Schematic representation for the classical synthesis pathway of the biological active form of vitamin D3, 1α,25(OH)2D3. 7-DHC: 7-dehydrocholesterol; DBP: vitamin D binding protein. Image created by BioRender (https://app.biorender.com (accessed on 14 February 2022)).
